Automatic matches of the figure's words to Homo sapiens gene names (unchecked): IL1B, HMGB1, SCGB2A2, AGER, TNF

Caption: Asbestos is very cytotoxic to human primary mesothelial (HM) cells and causes DNA damage, as well as extensive necrotic cell death leading to the release of high-mobility group box 1 (HMGB1) into the extra cellular space. Secreted HMGB1 stimulates receptor for advanced glycation end products (RAGE), Toll-like receptor 2 (TLR2), and TLR4, expressed on neighboring inflammatory cells, mostly macrophages. HMGB1 release elicits macrophage accumulation and triggers the inflammatory response, with secretion of Interleukin-1β (IL-1β) and especially tumor-necrosis factor-α (TNF-α). HMGB1 and TNF-α cooperate to promote the activation of nuclear factor κB (NF-κB) pathway, which increases HM survival after asbestos exposure. This allows HM with asbestos-induced DNA damage to divide rather than die and, if key genetic alterations accumulate, to eventually develop into malignant mesothelioma (MM). HMGB1 is also highly expressed and secreted by MM cells, establishing an autocrine circuit that further influences their proliferation and survival. Potential targets and strategies for MM therapy that have been proposed based on recent studies are summarized in the figure. Color code: drugs that have not been tested (blue), drugs that gave positive results and are under further evaluation (green), and drugs that gave negative results (red).
Paper: Latest developments in our understanding of the pathogenesis of mesothelioma and the design of targeted therapies. Angela Bononi, et al. Expert Rev Respir Med. ;9(5):633-654. PMC4887271, Figure 3
Pathway figure: Latest developments in our understanding of the pathogenesis of mesothelioma and the design of targeted therapies
